Pathway figure: Biological applications of light‐induced dimerization systems
Paper: Light‐Induced Dimerization Approaches to Control Cellular Processes. Laura Klewer, et al. Chemistry. 2019 Sep 25;25(54):12452-12463. PMC6790656, F3
Text mining of the figure suggests these Homo sapiens genes: CRY2, SAMD9L, C2, CIB1, RHOA, RAC1

Caption: Biological applications of light‐induced dimerization systems. a) The LightOn strategy with the VVD homodimerization system to control gene transcription. b) A combination of the CYR2‐CIB1 system with dCas9 and transcriptional modulators. Blue‐light‐induced dimerization recruited the transcriptional activator to a specific site in the genome targeted by dCas9, leading to upregulation of an endogenous gene. c) The optoSOS approach with the PhyB‐PIF system generated dynamic input stimulus patterns by red light. The altered pathway output downstream of signaling was monitored. d) Nvoc‐TMP‐CI molecules are anchored to the plasma membrane through artificial receptors immobilized on the glass surface. Uncaging with a focused laser beam allows patterns of activated signaling molecules to be generated at the plasma membrane. e) Organelle transport is controlled through the CONC system. Uncaging of the coumarinyl group stimulated recruitment of motor proteins to the cargo and subsequent transport along microtubules. Photocleavage of the NVOC group led to dissociation of motor proteins and cessation of transport. f) Maintaining the spindle checkpoint protein Mad1 on a subpopulation of kinetochores through the photocleavable TNH system was sufficient to halt the transition from metaphase to anaphase. Mad1 was released from a subpopulation of kinetochores within the cell by light. g) Uncaging of NvocTMP‐Cl stimulated recruitment of Rac1 from the cytosol to the plasma membrane through dimerization between HaloTag and eDHFR. Addition of SLF′‐TMP triggered the dissociation of Rac1 and translocation to the nucleus through dimerization between eDHFR and FKBP′. Addition of TMP, which competed for binding to eDHFR, led to release of Rac1 to the cytosol. Multiple cycles could be achieved through washing out.
